Organism: Homo sapiens

Regulation collected from pathway and interaction resources:
S100P (Protein S100-P) inhibits [this gene product] [HPRD, SPIKE, Wang; PMID 12042313, 16189514]
CCNH+CDK7+MNAT1 complex activates [this gene product] [SPIKE; PMID 18319725]
E2F4 (Transcription factor E2F4) activates [this gene product] [SPIKE; PMID 18319725]
STAT6 (Signal transducer and activator of transcription 6) regulates transcription of [this gene product] [PAZAR; PMID 21828071]
Binding partners, no direction known: [this gene product] [HINT, Lit-BM-17; PMID 16085652, 22295074]; CTNNB1 [BioGRID, Lit-BM-17; PMID 35184390, 11389839, 21466614, 25241761]; S100A1 [HPRD, SPIKE; PMID 12042313, 16189514]; S100A6 [BioGRID, HINT, HPRD, IntAct, Lit-BM-17, SPIKE; PMID 29534068, 18803400, 33961781, 12042313, 31837246, 22295074, 16189514]; S100B [HPRD, SPIKE; PMID 12042313, 16189514]; SIAH1 [HINT, HPRD, IntAct, KEGG, LMPID, Lit-BM-17, SPIKE; PMID 11389839, 12421809, 16085652, 20181957, 23208506, 37038329, 25241761, 12626763, 22295074, 16713569]; SIAH2 [HPRD, LMPID, SPIKE; PMID 11389839, 12626763, 16713569]; SKP1 [BioGRID, HPRD, KEGG, Lit-BM-17, SPIKE; PMID 27099442, 28196083, 11389839, 22295074, 25241761, 16189514]

Intercellular roles and location: intracellular

Target: CACYBP
Identifier: Q9HB71
Protein name: Calcyclin-binding protein